Etv4 (MGI:MGI:99423)
Organism: Mus musculus
Type: Gene Ontology causal activity model

Annotated activities:
- Etv4 has DNA binding [PMID 12527199]
- Etv4 acts causally upstream of or within branching involved in mammary gland duct morphogenesis [PMID 12871699]
- Etv4 acts causally upstream of or within positive regulation of DNA-templated transcription [PMID 15466854]
- Etv4 acts causally upstream of or within negative regulation of mammary gland epithelial cell proliferation [PMID 18977342]
- Etv4 acts causally upstream of or within stem cell differentiation (occurs in mammary gland epithelium; results in acquisition of features of somatic stem cell) [PMID 18977342]
- Etv4 acts causally upstream of or within motor neuron axon guidance [PMID 12372283]
- Etv4 acts causally upstream of or within positive regulation of transcription by RNA polymerase II (occurs in alveolar macrophage) [PMID 22014525]
Other statements:
- Etv4 (located in intracellular anatomical structure (part of motor neuron)) [PMID 10482234]
- Etv4 (located in nucleus (part of epithelium of epididymis)) [PMID 25512490]